# Targets of IXR1

Organism: Saccharomyces cerevisiae S288C
Source: Saccharomyces Genome Database

Activated targets (2):
- RNR1 (YER070W), ribonucleotide-diphosphate reductase subunit RNR1: cellular response to iron ion starvation
- GPM1 (YKL152C), phosphoglycerate mutase GPM1: quantitative polymerase chain reaction

Repressed targets (5):
- PAU2 (YEL049W), seripauperin PAU2: quantitative polymerase chain reaction
- SPI1 (YER150W), Spi1p: quantitative polymerase chain reaction
- TIR3 (YIL011W), Tir3p: quantitative polymerase chain reaction
- TIR4 (YOR009W), Tir4p: quantitative polymerase chain reaction
- HEM4 (YOR278W), uroporphyrinogen-III synthase HEM4: quantitative polymerase chain reaction

Targets with both effects (6):
- GRX1 (YCL035C), dithiol glutaredoxin GRX1: quantitative polymerase chain reaction, cellular response to hypoxia; quantitative polymerase chain reaction
- MET32 (YDR253C), Met32p: quantitative polymerase chain reaction, cellular response to hypoxia; quantitative polymerase chain reaction
- BAT1 (YHR208W), branched-chain-amino-acid transaminase BAT1: quantitative polymerase chain reaction, cellular response to hypoxia; quantitative polymerase chain reaction
- MET5 (YJR137C), sulfite reductase (NADPH) subunit beta: quantitative polymerase chain reaction, cellular response to hypoxia; quantitative polymerase chain reaction
- MET1 (YKR069W), uroporphyrinogen-III C-methyltransferase: quantitative polymerase chain reaction, cellular response to hypoxia; quantitative polymerase chain reaction
- MET16 (YPR167C), phosphoadenylyl-sulfate reductase (thioredoxin): quantitative polymerase chain reaction, cellular response to hypoxia; quantitative polymerase chain reaction

Regulator gene: YKL032C, DNA-binding transcription repressor IXR1
